Pathway: glycogen biosynthesis
Organism: Vibrio atlanticus (strain LGP32) (Vibrio splendidus (strain Mel32))

Class: Glycan biosynthesis

Member: Glycogen synthase, gene glgA (VS_1083), UniProt B7VM42, EC 2.4.1.21
  [(1->4)-alpha-D-glucosyl](n) + ADP-alpha-D-glucose = [(1->4)-alpha-D-glucosyl](n+1) + ADP + H(+) [RHEA:18189]
  Evidence for the pathway: by sequence model
